Enzyme: UDP-N-acetyl-2-amino-2-deoxyglucuronate dehydrogenase
EC 1.1.1.335
Class: Oxidoreductases > Acting on the CH-OH group of donors > With NAD+ or NADP+ as acceptor
Systematic name: UDP-N-acetyl-2-amino-2-deoxy-alpha-D-glucuronate:NAD+ 3-oxidoreductase
Also called: WlbA; WbpB

## Reaction
- UDP-N-acetyl-2-amino-2-deoxy-alpha-D-glucuronate + NAD+ = UDP-2-acetamido-2-deoxy-alpha-D-ribo-hex-3-uluronate + NADH + H+

## Reactions in KEGG
- UDP-N-acetyl-2-amino-2-deoxy-D-glucuronate + NAD+ <=> UDP-2-acetamido-2-deoxy-alpha-D-ribo-hex-3-uluronate + NADH + H+ (R10140)

## Substrates
- UDP-N-acetyl-2-amino-2-deoxy-alpha-D-glucuronate; NAD+

## Products
- UDP-2-acetamido-2-deoxy-alpha-D-ribo-hex-3-uluronate; NADH; H+

## Pathways
- O-Antigen nucleotide sugar biosynthesis (map00541)
- Metabolic pathways (map01100)

## Comment
- This enzyme participates in the biosynthetic pathway for UDP-alpha-D-ManNAc3NAcA (UDP-2,3-diacetamido-2,3-dideoxy-alpha-D-mannuronic acid), an important precursor of B-band lipopolysaccharide. The enzymes from Pseudomonas aeruginosa serotype O5 and Thermus thermophilus form a complex with the the enzyme catalysing the next step the pathway (EC 2.6.1.98, UDP-2-acetamido-2-deoxy-ribo-hexuluronate aminotransferase). The enzyme also possesses an EC 1.1.99.2 (L-2-hydroxyglutarate dehydrogenase) activity, and utilizes the 2-oxoglutarate produced by EC 2.6.1.98 to regenerate the tightly bound NAD+. The enzymes from Bordetella pertussis and Chromobacterium violaceum do not bind NAD+ as tightly and do not require 2-oxoglutarate to function.

## Orthologs
- UDP-N-acetyl-2-amino-2-deoxyglucuronate dehydrogenase (wlbA, bplA, K13020)
- UDP-N-acetyl-2-amino-2-deoxyglucuronate dehydrogenase (wbpB, K13016)

## History
- EC 1.1.1.335 created 2012

## References
- Westman EL et al. Characterization of WbpB, WbpE, and WbpD and reconstitution of a pathway for the biosynthesis of UDP-2,3-diacetamido-2,3-dideoxy-D-mannuronic acid in Pseudomonas aeruginosa. J Biol Chem 284:11854-62 (2009) PMID:19282284
- Larkin A and Imperiali B. Biosynthesis of UDP-GlcNAc(3NAc)A by WbpB, WbpE, and WbpD: enzymes in the Wbp pathway responsible for O-antigen assembly in Pseudomonas aeruginosa PAO1. Biochemistry 48:5446-55 (2009) PMID:19348502
- Thoden JB and Holden HM. Structural and functional studies of WlbA: A dehydrogenase involved in the biosynthesis of 2,3-diacetamido-2,3-dideoxy-D-mannuronic acid . Biochemistry 49:7939-48 (2010) PMID:20690587
- Thoden JB and Holden HM. Biochemical and structural characterization of WlbA from Bordetella pertussis and Chromobacterium violaceum: enzymes required for the biosynthesis of 2,3-diacetamido-2,3-dideoxy-D-mannuronic acid. Biochemistry 50:1483-91 (2011) PMID:21241053
